Hyperornithinemia with Gyrate Atrophy (HOGA)
Source: PathBank, through Pathway Commons. Organism: Homo sapiens.
Genes (24): ALDH4A1, ARG1, ASL, ASS1, CKB, CPS1, DAO, EGLN1, EGLN2, EGLN3, EPRS1, GAMT, GATM, GLUD1, GOT1, NOS1, OAT, OTC, P4HA3, PRODH, PYCR2, RARS1, RARS2, SLC25A15
Small molecules (42): (N(omega)-L-arginino)succinic acid; 1-pyrroline-2-carboxylic acid; 1-pyrroline-3-hydroxy-5-carboxylic acid; 1-pyrroline-5-carboxylic acid; 2-oxoglutaric acid; 4-hydroxy-1-pyrroline-2-carboxylic acid; 4-hydroxy-2-oxoglutaric acid; 4-hydroxy-L-glutamate(2-); ADP; ATP; D-proline; L-4-hydroxyglutamic semialdehyde; L-arginine; L-aspartic acid; L-citrulline; L-glutamic 5-semialdehyde; L-glutamic acid; L-ornithine; L-proline; N(5)-[(hydroxyamino)(imino)methyl]-L-ornithine; N-phosphocreatine; NAD(+); NADH; S-adenosyl-L-homocysteine; S-adenosyl-L-methionine; adenosine 5'-monophosphate; ammonia; carbamoyl phosphate; carbon dioxide; creatine; diphosphate(4-); fumaric acid; glycine; guanidinoacetic acid; hydrogen peroxide; nitric oxide; oxaloacetic acid; phosphoric acid; succinic acid; trans-4-hydroxy-L-proline; urea; water
The pairs below are inferred automatically from reactions and complexes. Any citations are for those, not for the pair itself.

Relations between its molecules:
- ALDH4A1 catalyses a step that precedes the step catalysed by CPS1, GLUD1, PRODH; OAT [PMID 454616, 1737786, 2088925, 3944130, 6819292, 8621661 and 3 more].
- ARG1 catalyses a step that precedes the step catalysed by SLC25A15 [PMID 1008818, 2241902, 2515788, 7649538, 10369256, 12807890 and 3 more].
- ASL catalyses a step that precedes the step catalysed by ARG1 [PMID 1008818, 2241902, 2263616, 2515788, 3463959, 6784763 and 5 more]; RARS1 [PMID 2263616, 6784763, 9256435, 16055448]; RARS2 [PMID 6784763].
- ASS1 catalyses a step that precedes the step catalysed by ASL [PMID 518841, 2263616, 6766737, 6784763, 9256435, 17496144 and 3 more]; EPRS1.
- CPS1 catalyses a step that precedes the step catalysed by OTC [PMID 893420, 3782067, 6249820, 6372096, 7248316, 10347186 and 3 more].
- Each of EGLN1, EGLN2, EGLN3, P4HA3 catalyses a step that precedes the step catalysed by PYCR2.
- GAMT catalyses a step that precedes the step catalysed by CKB [PMID 2001229, 2324105, 2883200, 2914937, 3034271, 4524644 and 7 more].
- GATM catalyses a step that precedes the step catalysed by OAT [PMID 3800397, 6819292]; OTC [PMID 893420, 3782067, 3800397]; RARS1, RARS2.
- GLUD1 catalyses a step that precedes the step catalysed by ALDH4A1, CPS1; OAT [PMID 429360, 1737786, 6819292, 9514741, 11903050, 12054821].
- GOT1 catalyses a step that precedes the step catalysed by EGLN1, EGLN2, EGLN3, P4HA3.
- OAT catalyses a step that precedes the step catalysed by ALDH4A1 [PMID 454616, 2088925, 3944130, 6819292, 8621661, 9514741 and 2 more]; GATM; GLUD1 [PMID 429360, 1737786, 6819292, 9514741, 11903050, 12054821]; OTC [PMID 1737786, 6372096, 6819292, 9514741, 11237854, 12538786].
- OTC catalyses a step that precedes the step catalysed by SLC25A15 [PMID 6372096, 10369256, 11237854, 12538786, 12807890, 12948741 and 1 more].
- PRODH catalyses a step that precedes the step catalysed by ALDH4A1 [PMID 8621661, 9700195, 10192398].
- Each of RARS1, RARS2 catalyses a step that precedes the step catalysed by EPRS1.
- SLC25A15 catalyses a step that precedes the step catalysed by ASS1 [PMID 518841, 10369256, 12807890, 12948741, 17496144, 18263583 and 2 more]; GATM [PMID 8547310, 14598172]; OAT [PMID 9514741, 14598172]; OTC [PMID 6372096, 10369256, 11237854, 12538786, 12807890, 12948741 and 1 more].
- Each of 1-pyrroline-5-carboxylic acid, 1-pyrroline-3-hydroxy-5-carboxylic acid is consumed under control of ALDH4A1, PRODH.
- water is consumed under control of ALDH4A1, CPS1, GLUD1.
- S-adenosyl-L-methionine is consumed under control of GAMT [PMID 2001229].
- ATP is consumed under control of CPS1, RARS1, RARS2.
- glycine is consumed under control of GATM [PMID 8547310].
- (N(omega)-L-arginino)succinic acid is consumed under control of ASL.
- L-ornithine is consumed under control of GATM, OAT, OTC.
- NAD(+) is consumed under control of ALDH4A1, GLUD1.
- L-glutamic acid is consumed under control of ALDH4A1, GLUD1, OAT.
- Each of ammonia, carbon dioxide is consumed under control of CPS1.
- D-proline is consumed under control of DAO [PMID 16141519].
- 4-hydroxy-L-glutamate(2-) is consumed under control of ALDH4A1, GOT1, PRODH.
- guanidinoacetic acid is consumed under control of GAMT [PMID 2001229, 8651275]; GATM [PMID 8547310].
- Each of L-citrulline, L-aspartic acid is consumed under control of ASS1.
- L-arginine is consumed under control of ARG1, GATM, NOS1, RARS1, RARS2.
- NADH is consumed under control of ALDH4A1.
- creatine is consumed under control of CKB [PMID 2883200, 3034271].
- L-proline is consumed under control of EGLN1, EGLN2, EGLN3, EPRS1, P4HA3, PYCR2; PRODH [PMID 10192398].
- L-glutamic 5-semialdehyde is consumed under control of ALDH4A1; OAT [PMID 9514741].
- carbamoyl phosphate is consumed under control of OTC.
- trans-4-hydroxy-L-proline is consumed under control of DAO, PRODH, PYCR2.
- L-4-hydroxyglutamic semialdehyde is consumed under control of PRODH.
- oxaloacetic acid is consumed under control of GOT1.
- 2-oxoglutaric acid is consumed under control of EGLN1, EGLN2, EGLN3, OAT, P4HA3.
- 1-pyrroline-5-carboxylic acid is used to produce L-glutamic 5-semialdehyde, L-glutamic acid, L-proline, NADH.
- water is used to produce 2-oxoglutaric acid, ADP, L-glutamic acid, NADH, ammonia, carbamoyl phosphate, phosphoric acid.
- S-adenosyl-L-methionine is used to produce S-adenosyl-L-homocysteine [PMID 1528988, 1594447, 1847521, 1965190, 2001229, 2403362 and 29 more]; creatine [PMID 2001229].
- ATP is used to produce ADP, adenosine 5'-monophosphate, carbamoyl phosphate, diphosphate(4-), phosphoric acid.
- glycine is used to produce L-ornithine; guanidinoacetic acid [PMID 8547310].
- (N(omega)-L-arginino)succinic acid is used to produce L-arginine, fumaric acid.
- L-ornithine is used to produce L-arginine, L-citrulline, L-glutamic 5-semialdehyde, L-glutamic acid, glycine.
- NAD(+) is used to produce 2-oxoglutaric acid, L-glutamic acid, NADH, ammonia.
- L-glutamic acid is used to produce 1-pyrroline-5-carboxylic acid, 2-oxoglutaric acid, L-ornithine, NAD(+), NADH, ammonia, water.
- Each of ammonia, carbon dioxide is used to produce ADP, carbamoyl phosphate, phosphoric acid.
- D-proline is used to produce 1-pyrroline-2-carboxylic acid, ammonia; hydrogen peroxide [PMID 16141519].
- 4-hydroxy-L-glutamate(2-) is used to produce 4-hydroxy-2-oxoglutaric acid, L-4-hydroxyglutamic semialdehyde, L-aspartic acid.
- guanidinoacetic acid is used to produce glycine [PMID 8547310]; L-arginine; S-adenosyl-L-homocysteine, creatine [PMID 2001229].
- Each of L-citrulline, L-aspartic acid is used to produce (N(omega)-L-arginino)succinic acid, adenosine 5'-monophosphate.
- L-arginine is used to produce L-ornithine, N(5)-[(hydroxyamino)(imino)methyl]-L-ornithine, adenosine 5'-monophosphate, diphosphate(4-), guanidinoacetic acid, urea; nitric oxide [PMID 10376602, 10376603, 10908731, 11029009, 11029403, 11044445 and 13 more].
- NADH is used to produce 1-pyrroline-5-carboxylic acid, NAD(+), water.
- creatine is used to produce N-phosphocreatine.
- L-proline is used to produce 1-pyrroline-5-carboxylic acid, D-proline, succinic acid; adenosine 5'-monophosphate [PMID 911815, 1874447, 1998498, 2176490, 2785919, 3170595 and 23 more]; trans-4-hydroxy-L-proline [PMID 2543975, 3034602, 12714038].
- L-glutamic 5-semialdehyde is used to produce 1-pyrroline-5-carboxylic acid, 2-oxoglutaric acid, L-glutamic acid, L-ornithine.
- carbamoyl phosphate is used to produce L-citrulline.
- trans-4-hydroxy-L-proline is used to produce 1-pyrroline-3-hydroxy-5-carboxylic acid, 4-hydroxy-1-pyrroline-2-carboxylic acid, ammonia, hydrogen peroxide.
- 1-pyrroline-3-hydroxy-5-carboxylic acid is used to produce 4-hydroxy-L-glutamate(2-), L-4-hydroxyglutamic semialdehyde, trans-4-hydroxy-L-proline.
- L-4-hydroxyglutamic semialdehyde is used to produce 1-pyrroline-3-hydroxy-5-carboxylic acid, 4-hydroxy-L-glutamate(2-).
- oxaloacetic acid is used to produce 4-hydroxy-2-oxoglutaric acid, L-aspartic acid.
- 2-oxoglutaric acid is used to produce L-glutamic 5-semialdehyde, L-glutamic acid, succinic acid, trans-4-hydroxy-L-proline.
- ALDH4A1 controls production of 1-pyrroline-5-carboxylic acid, 4-hydroxy-L-glutamate(2-), L-glutamic acid, NAD(+), NADH, water; L-4-hydroxyglutamic semialdehyde [PMID 15849464].
- ARG1 controls production of L-ornithine; urea [PMID 1008818, 2241902, 2515788, 7649538, 16141327].
- ASL controls production of L-arginine, fumaric acid.
- ASS1 controls production of (N(omega)-L-arginino)succinic acid, adenosine 5'-monophosphate.
- CKB controls production of N-phosphocreatine.
- CPS1 controls production of ADP, carbamoyl phosphate, phosphoric acid.
- DAO controls production of 1-pyrroline-2-carboxylic acid, 4-hydroxy-1-pyrroline-2-carboxylic acid, ammonia; hydrogen peroxide [PMID 8103425, 9153402, 16141519, 16616139, 17088322].
- Each of EGLN1, EGLN2, EGLN3, P4HA3 controls production of succinic acid, trans-4-hydroxy-L-proline.
- EPRS1 controls production of adenosine 5'-monophosphate.
- GAMT controls production of S-adenosyl-L-homocysteine, creatine [PMID 2001229].
- GATM controls production of glycine [PMID 8547310]; L-arginine, L-ornithine; guanidinoacetic acid [PMID 8547310, 9148748, 9218780, 11555793].
- GLUD1 controls production of 2-oxoglutaric acid, NADH, ammonia.
- GOT1 controls production of 4-hydroxy-2-oxoglutaric acid, L-aspartic acid.
- NOS1 controls production of nitric oxide [PMID 7526779, 8782602, 8879752, 9173876, 10206825, 10956627 and 8 more]; N(5)-[(hydroxyamino)(imino)methyl]-L-ornithine.
- OAT controls production of 2-oxoglutaric acid, L-glutamic acid, L-ornithine; L-glutamic 5-semialdehyde [PMID 9514741].
- OTC controls production of L-citrulline [PMID 6372096, 12538786].
- PRODH controls production of 1-pyrroline-3-hydroxy-5-carboxylic acid, 1-pyrroline-5-carboxylic acid, 4-hydroxy-L-glutamate(2-), L-4-hydroxyglutamic semialdehyde, L-proline, trans-4-hydroxy-L-proline.
- PYCR2 controls production of 1-pyrroline-3-hydroxy-5-carboxylic acid, 1-pyrroline-5-carboxylic acid.
- Each of RARS1, RARS2 controls production of adenosine 5'-monophosphate, diphosphate(4-).
- 1-pyrroline-5-carboxylic acid reacts with NAD(+), water.
- water reacts with ATP, L-glutamic acid, NAD(+), ammonia; carbon dioxide [PMID 7011879, 7574487, 7672338, 10677517, 10938543, 11101628 and 10 more].
- S-adenosyl-L-methionine reacts with guanidinoacetic acid [PMID 2001229].
- ATP reacts with L-arginine, ammonia, carbon dioxide.
- glycine reacts with L-arginine.
- L-ornithine reacts with 2-oxoglutaric acid, carbamoyl phosphate, guanidinoacetic acid.
- NAD(+) reacts with L-glutamic acid.
- L-glutamic acid reacts with L-glutamic 5-semialdehyde, NADH.
- ammonia reacts with carbon dioxide.
- 4-hydroxy-L-glutamate(2-) reacts with oxaloacetic acid.
- L-citrulline reacts with L-aspartic acid.
- L-proline reacts with 2-oxoglutaric acid.
- SLC25A15 controls transport of the chemical L-ornithine; L-citrulline [PMID 14598172].